Saccharomyces cerevisiae S288C: enzymatic reactions outside pathways, EC 2.4

Source: YeastCyc

Reactions:
- a (1→4)-α-D-glucan => a (1,6)-α-D-glucosyl-(1,4)-α-glucan (EC 2.4.1.18; RXN-14371)
   enzyme: 1,4-alpha-glucan branching enzyme, encoded by GLC3 (YEL011W)
- 5'-deoxyadenosine + phosphate => 5-deoxy-α-ribose 1-phosphate + adenine (EC 2.4.2.28; RXN-14304)
   enzyme: S-methyl-5-thioadenosine phosphorylase, encoded by MEU1 (YLR017W)
- 5-amino-4-imidazolecarboxyamide + 5-phospho-α-D-ribose 1-diphosphate => 5-amino-1-(5-phospho-D-ribosyl)imidazole-4-carboxamide + diphosphate (EC 2.4.2.7; RXN-14270)
   enzyme: adenine phosphoribosyltransferase, encoded by APT2 (YDR441C)
- UDP-α-D-glucose + a sterol => a sterol 3-β-D-glucoside + UDP + H+ (EC 2.4.1.173; STEROL-GLUCOSYLTRANSFERASE-RXN)
   enzyme: Udp-glycosyltransferase, encoded by ATG26 (YLR189C)
- a (1→4)-α-D-glucan => a glycogen (EC 2.4.1.18; GLYCOGEN-BRANCH-RXN)
   enzyme: 1,4-glucan-6-(1,4-glucano)-transferase, encoded by GLC3 (YEL011W)
- a 1-phosphatidyl-1D-myo-inositol + UDP-N-acetyl-α-D-glucosamine => a 6-(N-acetyl-α-D-glucosaminyl)-1-phosphatidyl-1D-myo-inositol + UDP + H+ (EC 2.4.1.198; 2.4.1.198-RXN)
   enzyme: GlycosylPhosphatidylInositol anchor biosynthesis, gene not recorded (protein CPX-1274)
   enzyme: SuPpressor of Ty, gene not recorded (protein CPX-1274)
   enzyme: GlycosylPhosphatidylInositol anchoring biosynthesis, gene not recorded (protein CPX-1274)
   enzyme: Glycosyl PhosphatidylInositol anchor biosynthesis, gene not recorded (protein CPX-1274)
- GDP-α-D-mannose + Man9GlcNAc2-[protein]  (isomer 9A1,2,3,4B1,3) => a [protein]-L-asparagine-[(mannosyl)10(N-acetylglucosaminyl)2] (isomer 8A1,2,3,4B1,2,4) + GDP + H+ (EC 2.4.1.232; RXN-18915)
   enzyme: initiation-specific α-1,6-mannosyltransferase, encoded by OCH1 (YGL038C); cofactors: Mn2+; evidence: experimental, PMID 17042779
- ω-saturated C55 dolichol phosphate + GDP-α-D-mannose <=> β-D-mannosyl-(C55 ω-saturated dolichyl phosphate) + GDP (EC 2.4.1.83; RXN-16602)
   enzyme: dolichyl-phosphate beta-D-mannosyltransferase, encoded by DPM1 (YPR183W)
